# POMK deficiency
KEGG variant 84197v1, Homo sapiens
Type: Loss of function
Gene: POMK  protein O-mannose kinase

Variations
- mutations; OmimVar: 615247

Networks
- O-Glycan biosynthesis (nt06013)

Diseases
- Muscular dystrophy-dystroglycanopathy type A (H00120)
- Muscular dystrophy-dystroglycanopathy type C (H01959)

References
- Di Costanzo S et al. POMK mutations disrupt muscle development leading to a spectrum of neuromuscular presentations. Hum Mol Genet 23:5781-92 (2014) doi:10.1093/hmg/ddu296
